Organism: Anaeromyxobacter dehalogenans (strain 2CP-C)

Sub-pathway: N-acetyl-alpha-D-glucosamine 1-phosphate from alpha-D-glucosamine 6-phosphate (route II)
Step 2 of 2: Bifunctional protein GlmU, gene glmU (Adeh_3958), UniProt Q2IGL4, EC 2.7.7.23, 2.3.1.157
  alpha-D-glucosamine 1-phosphate + acetyl-CoA = N-acetyl-alpha-D-glucosamine 1-phosphate + CoA + H(+) [RHEA:13725]
  N-acetyl-alpha-D-glucosamine 1-phosphate + UTP + H(+) = UDP-N-acetyl-alpha-D-glucosamine + diphosphate [RHEA:13509]
  Cofactors: Mg(2+)
  Location: Cytoplasm
  Function: Catalyzes the last two sequential reactions in the de novo biosynthetic pathway for UDP-N-acetylglucosamine (UDP-GlcNAc). The C-terminal domain catalyzes the transfer of acetyl group from acetyl coenzyme A to glucosamine-1-phosphate (GlcN-1-P) to produce N-acetylglucosamine-1-phosphate (GlcNAc-1-P), which is converted into UDP-GlcNAc by the transfer of uridine 5-monophosphate (from uridine 5-triphosphate), a reaction catalyzed by the N-terminal domain.
  Evidence for the pathway: by sequence model

Sub-pathway: UDP-N-acetyl-alpha-D-glucosamine from N-acetyl-alpha-D-glucosamine 1-phosphate
Step 1 of 1: Bifunctional protein GlmU, gene glmU (Adeh_3958), UniProt Q2IGL4, EC 2.7.7.23, 2.3.1.157
  alpha-D-glucosamine 1-phosphate + acetyl-CoA = N-acetyl-alpha-D-glucosamine 1-phosphate + CoA + H(+) [RHEA:13725]
  N-acetyl-alpha-D-glucosamine 1-phosphate + UTP + H(+) = UDP-N-acetyl-alpha-D-glucosamine + diphosphate [RHEA:13509]
  Cofactors: Mg(2+)
  Location: Cytoplasm
  Function: Catalyzes the last two sequential reactions in the de novo biosynthetic pathway for UDP-N-acetylglucosamine (UDP-GlcNAc). The C-terminal domain catalyzes the transfer of acetyl group from acetyl coenzyme A to glucosamine-1-phosphate (GlcN-1-P) to produce N-acetylglucosamine-1-phosphate (GlcNAc-1-P), which is converted into UDP-GlcNAc by the transfer of uridine 5-monophosphate (from uridine 5-triphosphate), a reaction catalyzed by the N-terminal domain.
  Evidence for the pathway: by sequence model

Pathway: UDP-N-acetyl-alpha-D-glucosamine biosynthesis (nucleotide-sugar biosynthesis) in Anaeromyxobacter dehalogenans (strain 2CP-C).
